MNXR101091: Lipoate transport via proton symport

Reaction: PMF (MNXM01) [side 1] + (R)-lipoate (MNXM1371179) [side 1] = PMF (MNXM01) [side 2] + (R)-lipoate (MNXM1371179) [side 2]
Mass and charge balanced. Transport between compartments.

The same reaction in each source database:
- BiGG LIPOPBt (Lipoate transport via proton symport): H+ [cytosol] + Lipoate [cytosol] = H+ [extracellular] + Lipoate [extracellular]
- BiGG LIPOt2pp (Lipoate transport via proton symport (periplasm)): H+ [cytosol] + Lipoate [cytosol] = H+ [periplasm] + Lipoate [periplasm]
